A glycan

## Properties
  Mass: 1956.8 (Asn)
  Composition: (Gal)1 (GlcNAc)5 (LFuc)2 (Man)3 (Asn)1

The glycan described above: (Gal)1 (GlcNAc)5 (LFuc)2 (Man)3 (Asn)1
KEGG glycan G04285

## Cross-references
  CCSD
  GlyTouCan: G22098NU
  JCGGDB: JCGG-STR026803
